Ascl2 (MGI:MGI:96920)
GO-CAM causal activity model. Organism: Mus musculus.

Annotated activities:
- Ascl2 acts causally upstream of or within regulation of transcription by RNA polymerase II [PMID 9676199]
- Ascl2 acts causally upstream of or within cell differentiation (occurs in extraembryonic component; results in acquisition of features of trophoblast cell) [PMID 8090202]
- Ascl2 acts causally upstream of or within in utero embryonic development [PMID 8090202]
- Ascl2 acts causally upstream of or within placenta development [PMID 21238448]
- Ascl2 acts causally upstream of or within spongiotrophoblast differentiation (occurs in extraembryonic component) [PMID 9331331]
- Ascl2 acts causally upstream of or within somatic stem cell population maintenance (occurs in small intestine crypt of lieberkuhn; acts on population of somatic stem cell) [PMID 19269367]
- Ascl2 has sequence-specific DNA binding [PMID 9676199]
Other statements:
- Ascl2 (located in cytoplasm) [PMID 23372768]
- Ascl2 (located in nucleus (part of small intestine crypt of lieberkuhn; part of somatic stem cell)) [PMID 19269367]
- Ascl2 (located in nucleus) [PMID 23372768]